Target: CCDC25
Organism: Homo sapiens
Identifier: Q86WR0
Protein name: Coiled-coil domain-containing protein 25

Regulation collected from pathway and interaction resources:
1. E2F4 (Transcription factor E2F4) regulates transcription of CCDC25 [HTRIdb; PMID 17531812]
2. hsa-miR-145 targets the mRNA of CCDC25 [miRecords; PMID 19915607]

Intercellular roles and location: intracellular, plasma membrane, transmembrane